Restoring T-cell activation through the use of checkpoint inhibitors
Mechanisms of immune evasion in breast cancer. Joshua P. Bates, et al. BMC Cancer. 2018;18:556. PMC5948714, F1

Restoring T-cell activation through the use of checkpoint inhibitors. a Naïve T cells become activated following their recognition of peptides presented in the context of MHC molecules expressed on the surface of antigen presenting cells, such as dendritic cells, along with engagement of costimulatory molecules (B7) with CD28 and this activation results in upregulation of cytotoxic T-lymphocyte antigen 4 (CTLA-4). The CTLA-4 receptor on T lymphocytes is a negative regulator of T cell activation that outcompetes CD28 for binding to B7 on antigen presenting cells in order to block T cell responses. Another inhibitory pathway uses the programmed cell death 1 (PD-1) receptor. CTLA-4 and PD-1 modulate different aspects of the T cell response. CTLA-4 is rapidly induced in T cells, following activation via MHC/TCR and B7/CD28 mediated signaling. In contrast, the major role of the PD1 pathway is to regulate inflammatory responses in tissues by effector T cells recognizing antigen in peripheral tissues. b Cancers can express the ligands for these checkpoint molecules, thus blocking T cell responses. Thus, the use of checkpoint inhibitors allow T cells to maintain their effector functions via the secretion of cytokines that recruit other immune cells to participate in the antitumor response and through their cytolytic capabilities. Numerous checkpoint inhibitors are currently being used in the clinic. CTLA-4, cytotoxic T-lymphocyte antigen; PD-1, programmed death 1; PD-L1, programmed death ligand 1; APC, antigen presenting cell; MHC, major histocompatibility complex; TCR, T cell receptor
